MALTOOLIGOSYLTREHALOSE (cpd27433) in ModelSEED biochemistry

formula C18H31O16R, charge 0; SMILES *O[C@H]1[C@H](O)[C@@H](O)[C@@H](O[C@H]2[C@H](O)[C@@H](O)[C@@H](O[C@H]3O[C@H](CO)[C@@H](O)[C@H](O)[C@H]3O)O[C@@H]2CO)O[C@@H]1CO

Synonyms: 1-alpha-D-{(1,4)-alpha-D-glucosyl}(n-1)-alpha-D-glucopyranoside; a maltooligosyl-trehalose

MetaCyc MALTOOLIGOSYLTREHALOSE

Formed in:
- Maltodextrins <=> MALTOOLIGOSYLTREHALOSE (rxn18987, EC 5.4.99.15)
Consumed in:
- MALTOOLIGOSYLTREHALOSE <=> TRHL + Maltodextrins (rxn17922, EC 3.2.1.141)
- MALTOOLIGOSYLTREHALOSE <=> TRHL + CPD-1790 (rxn27554, EC 3.2.1.141)
- H2O + MALTOOLIGOSYLTREHALOSE <=> TRHL + Maltodextrins (rxn45707, EC 3.2.1.141)